ZA inhibits mevalonate pathway
Various pathways of zoledronic acid against osteoclasts and bone cancer metastasis: a brief review. Lianwei Wang, et al. BMC Cancer. 2020;20:1059. PMC7607850, F2

ZA inhibits mevalonate pathway. ZA inhibits farnesyl pyrophosphate synthase (FPPS) and geranylgeranyl pyrophosphate synthase (GGPPS), prevents the biosynthesis of FPP and GGPP that are required for the post-translational prenylation of small GTP-binding proteins such as Rab, Rho and Rac, leading to apoptosis of the osteoclasts
